Reaction: 1,2-Diacyl-sn-glycerol(16:1(9Z)/20:5(5Z,8Z,11Z,14Z,17Z)) + Phosphatidylethanolamine(22:6(4Z,7Z,10Z,13Z,16Z,19Z)/16:1(9Z)) = 1-22:6(4Z,7Z,10Z,13Z,16Z,19Z)-2-lysophosphatidylethanolamine + Triacylglycerol (16:1(9Z)/20:5(5Z,8Z,11Z,14Z,17Z)/16:1(9Z))
Not balanced or not checked.
Compounds:
- 1,2-Diacyl-sn-glycerol(16:1(9Z)/20:5(5Z,8Z,11Z,14Z,17Z)) (MNXM1091529; biggM:12dgr1619Z205n3)
- Phosphatidylethanolamine(22:6(4Z,7Z,10Z,13Z,16Z,19Z)/16:1(9Z)) (MNXM1093913; biggM:pe226n31619Z)
- 1-22:6(4Z,7Z,10Z,13Z,16Z,19Z)-2-lysophosphatidylethanolamine (MNXM1091658; biggM:1agpe226)
- Triacylglycerol (16:1(9Z)/20:5(5Z,8Z,11Z,14Z,17Z)/16:1(9Z)) (MNXM1094203; biggM:tag1619Z205n31619Z)

The same reaction in each source database:
- BiGG: 1-22:6(4Z,7Z,10Z,13Z,16Z,19Z)-2-lysophosphatidylethanolamine + Triacylglycerol (16:1(9Z)/20:5(5Z,8Z,11Z,14Z,17Z)/16:1(9Z)) = 1,2-Diacyl-sn-glycerol(16:1(9Z)/20:5(5Z,8Z,11Z,14Z,17Z)) + Phosphatidylethanolamine(22:6(4Z,7Z,10Z,13Z,16Z,19Z)/16:1(9Z))

Names: Phospholipid: diacylglycerol acyltransferase (16:1(9Z)/20:5(5Z,8Z,11Z,14Z,17Z)/16:1(9Z))

Source identifiers: BiGG PLDAGAT_HDE_EPA_HDE_PE_15_c
MetaNetX MNXR161305
